Reaction: S-Adenosyl-L-methionine + C30 Botryococcene <=> S-Adenosyl-L-homocysteine + 20-Methyl-21,22-didehydro-20,21-dihydrobotryococcene
KEGG reaction R10197

Equation
S-Adenosyl-L-methionine + C30 Botryococcene <=> S-Adenosyl-L-homocysteine + 20-Methyl-21,22-didehydro-20,21-dihydrobotryococcene

Compounds
- S-Adenosyl-L-methionine (C00019, C15H22N6O5S)
- S-Adenosyl-L-homocysteine (C00021, C14H20N6O5S)
- C30 Botryococcene (C20432, C30H50)
- 20-Methyl-21,22-didehydro-20,21-dihydrobotryococcene (C20434, C31H52)

Substrate-product pairs
- S-Adenosyl-L-methionine / S-Adenosyl-L-homocysteine (RC00003)
- C30 Botryococcene / 20-Methyl-21,22-didehydro-20,21-dihydrobotryococcene (RC02680)

Enzymes
- botryococcene C-methyltransferase (EC 2.1.1.263)

Comment
- the first step of two-step reaction (see R10199, R10197+R10198)

Cross-references
- RHEA: 34670
